Pathway figure: Clinical Relevance of the EPH/Ephrin Signaling Pathway in Pediatric Solid and Hematologic Malignancies
Paper: The Clinical Relevance of the EPH/Ephrin Signaling Pathway in Pediatric Solid and Hematologic Malignancies. Elena Chatzikalil, et al. Int J Mol Sci. 2024 Apr;25(7):3834. PMC11011407, F2
Automatic matches of the figure's words to Homo sapiens gene names (unchecked): EPHB2, MTOR, FGF2, EPHA2, EPHA4, FGFR1, RAC1, CDC42, RRAS

Caption: Molecular pathways induced by EPH/ephrin members in the pathogenesis of (A) medulloblastoma and (B) glioma. Cdc42, cell division control protein 42 homolog; ERK, extracellular-signal-regulated kinase; FGF2, fibroblast growth factor 2; FGFR1, fibroblast growth factor receptor 1; MAPK, mitogen-activated protein kinase; mTOR, mammalian target of rapamycin; PI3K, phosphoinositide 3-kinase; VEGFR2, vascular endothelial growth factor receptor 2. Created with BioRender.com.
